Automatic matches of the figure's words to Homo sapiens gene names (unchecked): IL1B, UCP1, HEY, TG, PRDM16, PPARGC1A
Automatic matches of the figure's words to Mus musculus gene names (unchecked): Il1b, fa, Ucp1, Tg, Prdm16, Hes1, Ppargc1a

Caption: In response to cold ambient temperature, sympathetic nervous system releases catecholamine, which binds with β-adrenergic receptor and activates lipolysis through the cAMP pathway. Fatty acids (FAs) can directly activate uncoupling protein 1 (UCP1) for heat production. Notch target gene Hes1 directly binds to the promoter region of Prdm16, Ppargc1a and Pparγ, and inhibit their transcription. This leads to reduced mitochondria numbers and expression of UCP1. Notch signaling promotes activation and production of proinflammatory cytokines mediated by NF-κB, which attracts macrophages and together cause low-grade systematic inflammation and exacerbates insulin resistance. In obesity, infiltrated macrophages activate transcription of Notch ligand Dll4 through NF-κB. Dotted line indicates indirect effect. IL-1β, interleukin 1β; TNFα, tumor necrosis factor α; IL-1R, interleukin 1 receptor; TNFR, tumor necrosis factor receptor; NF-κB, nuclear factor kappa-light-chain-enhancer of activated B cells; Dll4, delta-like 4; Pparγ, peroxisome proliferator-activated receptor gamma; PGC1α, Pparγ coactivator 1-alpha; Prdm16, PR domain containing 16;.
Paper: Notch signaling as a novel regulator of metabolism. Pengpeng Bi, et al. Trends Endocrinol Metab. ;26(5):248-255. PMC4435535, F2
Pathway figure: Notch signaling as a novel regulator of metabolism
